One subsystem of iE2348C_1286, a genome-scale metabolic model of Escherichia coli O127:H6 str. E2348/69: 23 reactions and 24 genes.

1. 3-deoxy-D-arabino-heptulosonate 7-phosphate synthetase, EC 2.5.1.54
   D-Erythrose 4-phosphate + H2O + Phosphoenolpyruvate -> 2-Dehydro-3-deoxy-D-arabino-heptonate 7-phosphate + Phosphate  (cytosol)
   Genes: E2348C_RS15435 or E2348C_RS03390 or E2348C_RS09570

2. 3-dehydroquinate synthase, EC 4.2.3.4
   2-Dehydro-3-deoxy-D-arabino-heptonate 7-phosphate -> 3-Dehydroquinate + Phosphate  (cytosol)
   Genes: E2348C_RS19500

3. 3-dehydroquinate dehydratase, irreversible, EC 4.2.1.10
   3-Dehydroquinate -> 3-Dehydroshikimate + H2O  (cytosol)
   Genes: E2348C_RS09505

4. Shikimate dehydrogenase, EC 1.1.1.25, 1.1.1.282
   3-Dehydroshikimate + H+ + NADPH <-> NADP+ + Shikimate  (cytosol)
   Genes: E2348C_RS09500 or E2348C_RS19045

5. Shikimate kinase, EC 2.7.1.71
   ATP + Shikimate -> ADP + H+ + Shikimate 5-phosphate  (cytosol)
   Genes: E2348C_RS19505 or E2348C_RS01705

6. 3-phosphoshikimate 1-carboxyvinyltransferase, EC 2.5.1.19
   Phosphoenolpyruvate + Shikimate 5-phosphate <-> 5-O-(1-Carboxyvinyl)-3-phosphoshikimate + Phosphate  (cytosol)
   Genes: E2348C_RS04790

7. Chorismate synthase, EC 4.2.3.5
   5-O-(1-Carboxyvinyl)-3-phosphoshikimate -> Chorismate + Phosphate  (cytosol)
   Genes: E2348C_RS13220

8. Anthranilate synthase, EC 4.1.3.27
   Chorismate + L-Glutamine -> Anthranilate + L-Glutamate + H+ + Pyruvate  (cytosol)
   Genes: E2348C_RS07725 and E2348C_RS07730

9. Anthranilate phosphoribosyltransferase, EC 2.4.2.18
   Anthranilate + 5-Phospho-alpha-D-ribose 1-diphosphate -> Diphosphate + N-(5-Phospho-D-ribosyl)anthranilate  (cytosol)
   Genes: E2348C_RS07725

10. Phosphoribosylanthranilate isomerase (irreversible), EC 5.3.1.24
   N-(5-Phospho-D-ribosyl)anthranilate -> 1-(2-Carboxyphenylamino)-1-deoxy-D-ribulose 5-phosphate  (cytosol)
   Genes: E2348C_RS07720

11. Indole-3-glycerol-phosphate synthase, EC 4.1.1.48
   1-(2-Carboxyphenylamino)-1-deoxy-D-ribulose 5-phosphate + H+ -> C'-(3-Indolyl)-glycerol 3-phosphate + CO2 + H2O  (cytosol)
   Genes: E2348C_RS07720

12. Tryptophan synthase (indoleglycerol phosphate), EC 4.1.2.8, 4.2.1.20
   C'-(3-Indolyl)-glycerol 3-phosphate -> Glyceraldehyde 3-phosphate + Indole  (cytosol)
   Genes: E2348C_RS07710 and E2348C_RS07715

13. Tryptophanase (L-tryptophan), EC 4.1.99.1
   H2O + L-Tryptophan <-> Indole + Ammonium + Pyruvate  (cytosol)
   Genes: E2348C_RS21545

14. Tryptophan synthase (indole), EC 4.2.1.122, 4.2.1.20
   Indole + L-Serine -> H2O + L-Tryptophan  (cytosol)
   Genes: E2348C_RS07710 and E2348C_RS07715

15. Tryptophan synthase (indoleglycerol phosphate), EC 4.2.1.20
   C'-(3-Indolyl)-glycerol 3-phosphate + L-Serine -> Glyceraldehyde 3-phosphate + H2O + L-Tryptophan  (cytosol)
   Genes: E2348C_RS07710 and E2348C_RS07715

16. Acetyl-CoA:anthranilate acetyltransferase
   Acetyl-CoA + Anthranilate -> N-Acetylanthranilate + CoA  (cytosol)
   Genes: E2348C_RS08550

17. Phenylalanine transaminase, EC 2.6.1.57, 2.6.1.5, 2.6.1.9, 2.6.1.1
   2-Oxoglutarate + L-Phenylalanine <-> L-Glutamate + Phenylpyruvate  (cytosol)
   Genes: E2348C_RS23525 or E2348C_RS04890 or E2348C_RS21845

18. Tyrosine transaminase, EC 2.6.1.57, 2.6.1.5, 2.6.1.9, 2.6.1.1
   2-Oxoglutarate + L-Tyrosine <-> 3-(4-Hydroxyphenyl)pyruvate + L-Glutamate  (cytosol)
   Genes: E2348C_RS23525 or E2348C_RS04890

19. Chorismate mutase, EC 5.4.99.5
   Chorismate -> Prephenate  (cytosol)
   Genes: E2348C_RS15425 or tyrA

20. Prephenate dehydrogenase, EC 1.3.1.12
   NAD+ + Prephenate -> 3-(4-Hydroxyphenyl)pyruvate + CO2 + NADH  (cytosol)
   Genes: tyrA

21. Prephenate dehydratase, EC 4.2.1.91, 4.2.1.51
   H+ + Prephenate -> CO2 + H2O + Phenylpyruvate  (cytosol)
   Genes: E2348C_RS15425

22. Quinate dehydrogenase, EC 1.1.1.24, 1.1.1.282
   NAD+ + Quinate <-> 3-Dehydroquinate + 2 H+ + NADH  (cytosol)
   Genes: E2348C_RS09500

23. Phospho-L-tyrosine phosphatase (periplasmic)
   H2O + Phosphotyrosine -> Phosphate + L-Tyrosine  (periplasm)
   Genes: E2348C_RS23575

Genes: E2348C_RS07725, E2348C_RS07730, E2348C_RS08550, E2348C_RS19500, E2348C_RS09505, E2348C_RS15435, E2348C_RS03390, E2348C_RS09570, E2348C_RS15425, tyrA, E2348C_RS13220, E2348C_RS07720, E2348C_RS23525, E2348C_RS04890, E2348C_RS21845, E2348C_RS04790, E2348C_RS09500, E2348C_RS19505, E2348C_RS01705, E2348C_RS19045, E2348C_RS21545, E2348C_RS07710, E2348C_RS07715, E2348C_RS23575

Subsystem: Tyrosine, Tryptophan, and Phenylalanine Metabolism